AP2B1
Organism: Homo sapiens

Complexes listed under this subunit:
AP2B1 x2 [PDB; PDB:1e42]
AP2B1, LDLRAP1 [PDB; PDB:2g30]
ARRB1 x2, AP2B1 [PDB; PDB:2iv8]
EPS15, AP2B1 x2 [PDB; PDB:2iv9]
AP2 adaptor complex: AP2A2, AP2A1, AP2S1, AP2B1 [Compleat; PMID 12086608]
AP-2 complex: AP2A2, AP2S1, AP2B1, AP2M1 [ComplexPortal, SIGNOR; PMID 29184887, 14755292, 31671891, 10611976]
AP-2 Adaptor complex, alpha1 variant: AP2A1, AP2S1, AP2B1, AP2M1 [ComplexPortal; PMID 29184887, 14755292, 31671891, 10611976]